PTDSS2 (Phosphatidylserine synthase 2, Q9BVG9), Homo sapiens

Lipid metabolism enzyme curated in SwissLipids (SLP:000001061). Curated reactions: 1.

1. L-serine + 1,2-diacyl-sn-glycero-3-phosphoethanolamine => ethanolamine + 1,2-diacyl-sn-glycero-3-phospho-L-serine (RHEA:27607)